Organism: Coxiella burnetii (strain RSA 331 / Henzerling II)

Member: Anhydro-N-acetylmuramic acid kinase, gene anmK (COXBURSA331_A0269), UniProt A9NAH7, EC 2.7.1.170
  1,6-anhydro-N-acetyl-beta-muramate + ATP + H2O = N-acetyl-D-muramate 6-phosphate + ADP + H(+) [RHEA:24952]
  Function: Catalyzes the specific phosphorylation of 1,6-anhydro-N-acetylmuramic acid (anhMurNAc) with the simultaneous cleavage of the 1,6-anhydro ring, generating MurNAc-6-P. Is required for the utilization of anhMurNAc either imported from the medium or derived from its own cell wall murein, and thus plays a role in cell wall recycling.
  Evidence for the pathway: by sequence model

Pathway: 1,6-anhydro-N-acetylmuramate degradation (amino-sugar metabolism) in Coxiella burnetii (strain RSA 331 / Henzerling II).
